Aurora C signaling
Source: NCI Pathway Interaction Database, through Pathway Commons. Organism: Homo sapiens.
Genes (5): AURKB, AURKC, H3-3A, H3-3B, INCENP
The pairs below are inferred automatically from reactions and complexes. Any citations are for those, not for the pair itself.

Binary relations derived from the pathway's reactions:
AURKB controls phosphorylation of H3-3A, H3-3B [PMID 10464286, 11350965, 11856369, 12082625, 12789343, 12805238 and 21 more].
Each of AURKC, INCENP controls phosphorylation of H3-3A, H3-3B [PMID 11350965, 11856369, 12082625, 15316025, 16222244].
Found in complexes with one another: AURKB, AURKC, INCENP [PMID 12925766, 14681455, 16571674, 16764853, 17099693, 23175282 and 1 more].